A mathematical model


Rules and equations
- d(m_i_Nas_m_gate)/dt = alpha_m_i_Nas_m_gate * (1 - m_i_Nas_m_gate) - beta_m_i_Nas_m_gate * m_i_Nas_m_gate
- d(h_i_Nas_h_gate)/dt = alpha_h_i_Nas_h_gate * (1 - h_i_Nas_h_gate) - beta_h_i_Nas_h_gate * h_i_Nas_h_gate
- d(m_i_Nat_m_gate)/dt = alpha_m_i_Nat_m_gate * (1 - m_i_Nat_m_gate) - beta_m_i_Nat_m_gate * m_i_Nat_m_gate
- d(h_i_Nat_h_gate)/dt = alpha_h_i_Nat_h_gate * (1 - h_i_Nat_h_gate) - beta_h_i_Nat_h_gate * h_i_Nat_h_gate
- d(C1_i_Cas)/dt = (C1inf_i_Cas - C1_i_Cas) / tauC1_i_Cas
- d(C2_i_Cas)/dt = (C2inf_i_Cas - C2_i_Cas) / tauC2_i_Cas
- d(Co_i_Cas)/dt = (Coinf_i_Cas - Co_i_Cas) / tauCo_i_Cas
- d(Ccast_i_Cas)/dt = (Ccastinf_i_Cas - Ccast_i_Cas) / tauCcast_i_Cas
- d(C1_i_Cat)/dt = (C1inf_i_Cat - C1_i_Cat) / tauC1_i_Cat
- d(C2_i_Cat)/dt = (C2inf_i_Cat - C2_i_Cat) / tauC2_i_Cat
- d(Co_i_Cat)/dt = (Coinf_i_Cat - Co_i_Cat) / tauCo_i_Cat
- d(Ccast_i_Cat)/dt = (Ccastinf_i_Cat - Ccast_i_Cat) / tauCcast_i_Cat
- d(rs)/dt = (rinfs - rs) / taurs
- d(ss)/dt = (sinfs - ss) / tauss
- d(sss)/dt = (ssinfs - sss) / tausss
- d(rt)/dt = (rinft - rt) / taurt
- d(st)/dt = (sinft - st) / taust
- d(sst)/dt = (ssinft - sst) / tausst
- d(rsts)/dt = (rstinfs - rsts) / taursts
- d(ssts)/dt = (sstinfs - ssts) / taussts
- d(rstt)/dt = (rstinft - rstt) / taurstt
- d(sstt)/dt = (sstinft - sstt) / tausstt
- d(qs)/dt = (qinfs - qs) / tauqs
- d(qt)/dt = (qinft - qt) / tauqt
- d(F1)/dt = F2 * kam - F1 * kap * Cass^4
- d(F2)/dt = F1 * kap * Cass^4 + F3 * kbm + F4 * kcm - F2 * (kam + kbp * Cass^3 + kcp)
- d(F3)/dt = F2 * kbp * Cass^3 - F3 * kbm
- d(F4)/dt = F2 * kcp - F4 * kcm
- d(CaSRup)/dt = (JCaSRup - Jtr) / (1 * VSRup)
- d(CaSRrel)/dt = 1 / (1 + 15 * 0.8 / (0.8 + CaSRrel)^2) * (Jtr - JCaSRrel) / VSRrel
- d(BTRH)/dt = dBTRH
- d(BTRL)/dt = dBTRL
- d(Cass)/dt = 1 / (1 + 0.05 * 0.00238 / (0.00238 + Cass)^2) * ((-(i_Cas + i_Cat)) / (2 * F * Vd) + 1 * JCaSRrel / Vd - 1 * JCad / Vd)
- d(Cai)/dt = 1 / (1 + 0.05 * 0.00238 / (0.00238 + Cai)^2) * (((-2) * (i_NaCas + i_NaCat) + i_Cabs + i_Cabt + i_pCas + i_pCat) / ((-2) * F * Vmyo) + 1 * (JCad - JCaSRup) / Vmyo - dBTRH * 0.14 - dBTRL * 0.07)
- d(Nai)/dt = (-(i_Nas + i_Nat + i_Nabs + i_Nabt + 3 * i_NaCas + 3 * i_NaCat + 3 * i_NaKs + 3 * i_NaKt)) / (F * Vmyo)
- d(Ki)/dt = (-(-i_Stim + i_Kfs + i_Kft + i_Ksts + i_Kstt + i_K1s + i_K1t + i_Kbs + i_Kbt - 2 * i_NaKs - 2 * i_NaKt + i_Ktos + i_Ktot)) / (F * Vmyo)
- d(Nat)/dt = ((i_Nat + i_Nabt + 3 * i_NaCat + 3 * i_NaKt) / F - 1 * JteNa) / Vt
- d(Cat)/dt = (((-2) * i_NaCat + i_Cat + i_Cabt + i_pCat) / (2 * F) - 1 * JteCa) / Vt
- d(Kt)/dt = ((i_Kft + i_Kstt + i_K1t + i_Kbt - 2 * i_NaKt + i_Ktot) / F - 1 * JteK) / Vt
- d(Vms)/dt = 1000 * (i_Stim + i_circ - (i_Nas + i_Cas + i_Ktos + i_Ksts + i_Kfs + i_K1s + i_Nabs + i_Cabs + i_Kbs + i_NaKs + i_NaCas + i_pCas)) / Cms
- d(Vmt)/dt = 1000 * (-(i_circ + i_Nat + i_Cat + i_Ktot + i_Kstt + i_Kft + i_K1t + i_Nabt + i_Cabt + i_Kbt + i_NaKt + i_NaCat + i_pCat)) / Cmt
- Vc = Smtot / 7850
- Vmyo = Vc * 0.585
- VSRup = Vc * 0.0315
- VSRrel = Vc * 0.0035
- Vd = Vc * 7.5e-05
- Sms = Smtot - 4400 * Vc
- Smt = Smtot - Sms
- pt = ptcm * Sms
- Lt = Smt / (2 * 3.14159 * radiust * pt)
- Vt = 3.14159 * radiust^2 * Lt * pt
- Cmt = Smt * 1
- Cms = Sms * 1
- Rst = Rot * Lt / 2 / (3.14159 * radiust^2 * pt)
- i_circ = 1000 * (Vmt / Rst - Vms / Rst)
- past = floor(time / stim_period) * stim_period
- i_Stim = {stim_amplitude if time - past >= stim_offset and time - past <= stim_offset + stim_duration; otherwise 0}
- gNas = gNa * (Sms + Smt) * (1 - fNat)
- gNat = gNa * (Sms + Smt) * fNat
- gKfs = gKf * (Sms + Smt) * (1 - fKft)
- gKft = gKf * (Sms + Smt) * fKft
- gKsts = gKst * (Sms + Smt) * (1 - fKstt)
- gKstt = gKst * (Sms + Smt) * fKstt
- gK1s = gK1 * (Sms + Smt) * (1 - fK1t)
- gK1t = gK1 * (Sms + Smt) * fK1t
- gKbs = gKb * (Sms + Smt) * (1 - fKbt)
- gKbt = gKb * (Sms + Smt) * fKbt
- gKtos = gKto * (Sms + Smt) * (1 - fKtot)
- gKtot = gKto * (Sms + Smt) * fKtot
- gNabs = gNab * (Sms + Smt) * (1 - fNabt)
- gNabt = gNab * (Sms + Smt) * fNabt
- gCabs = gCab * (Sms + Smt) * (1 - fCabt)
- gCabt = gCab * (Sms + Smt) * fCabt
- gCas = gCa * (Sms + Smt) * (1 - fCat)
- gCat = gCa * (Sms + Smt) * fCat
- i_NaCa_maxs = i_NaCa_max * (Sms + Smt) * (1 - fNaCat)
- i_NaCa_maxt = i_NaCa_max * (Sms + Smt) * fNaCat
- i_NaK_maxs = i_NaK_max * (Sms + Smt) * (1 - fNaKt)
- i_NaK_maxt = i_NaK_max * (Sms + Smt) * fNaKt
- i_pCa_maxs = i_pCa_max * (Sms + Smt) * (1 - fpCat)
- i_pCa_maxt = i_pCa_max * (Sms + Smt) * fpCat
- E_Nas = ln(Nae / Nai) * R * T / F
- i_Nas = gNas * m_i_Nas_m_gate^3 * h_i_Nas_h_gate * (Vms - 1 * ln((Nae + 0.12 * Ke) / (Nai + 0.12 * Ki)) * R * T / F)
- alpha_m_i_Nas_m_gate = 117.26 * (Vms + 59.3) / (1 - exp((-0.55) * (Vms + 59.3)))
- beta_m_i_Nas_m_gate = 3800 * exp((-0.072) * (Vms + 61))
- alpha_h_i_Nas_h_gate = 284.4 / (1 + exp(0.0812 * (Vms + 115.9)))
- beta_h_i_Nas_h_gate = 18.77 * (Vms + 64.4) / (1 - exp((-0.22) * (Vms + 64.4)))
- E_Nat = ln(Nat / Nai) * R * T / F
- i_Nat = gNat * m_i_Nat_m_gate^3 * h_i_Nat_h_gate * (Vmt - 1 * ln((Nat + 0.12 * Kt) / (Nai + 0.12 * Ki)) * R * T / F)
- alpha_m_i_Nat_m_gate = 117.26 * (Vmt + 59.3) / (1 - exp((-0.55) * (Vmt + 59.3)))
- beta_m_i_Nat_m_gate = 3800 * exp((-0.072) * (Vmt + 61))
- alpha_h_i_Nat_h_gate = 284.4 / (1 + exp(0.0812 * (Vmt + 115.9)))
- beta_h_i_Nat_h_gate = 18.77 * (Vmt + 64.4) / (1 - exp((-0.22) * (Vmt + 64.4)))
- E_Cas = ln(Cae / Cai) * R * T / (2 * F)
- Coinf_i_Cas = 1 / (1 + exp((-(Vms + 15.3)) / 5))
- tauCo_i_Cas = 0.00025 + 0.00305 * exp((-0.0045) * (Vms + 7)^2) + 0.00105 * exp((-0.002) * (Vms - 18)^2)
- C1inf_i_Cas = 1 / (1 + exp((Vms + 26.7) / 5.4))
- tauC1_i_Cas = 0.105 * exp(-((Vms + 45) / 12)^2) + 0.04 / (1 + exp((-Vms + 25) / 25)) + 0.015 / (1 + exp((Vms + 75) / 25))
- C2inf_i_Cas = C1inf_i_Cas
- tauC2_i_Cas = 0.041 * exp(-((Vms + 47) / 12)^2) + 0.08 / (1 + exp((-(Vms + 55)) / 5)) + 0.015 / (1 + exp((Vms + 75) / 25))
- Ccastinf_i_Cas = 1 / (1 + Cass / 0.01)
- i_Cas = gCas * 4 * Vms * F^2 / (R * T) * (Cass * exp(2 * Vms * F / (R * T)) - 0.341 * Cae) / (exp(2 * Vms * F / (R * T)) - 1) * Co_i_Cas * ((0.9 + Ccast_i_Cas / 10) * C1_i_Cas + (0.1 - Ccast_i_Cas / 10) * C2_i_Cas)
- E_Cat = ln(Cat / Cai) * R * T / (2 * F)
- Coinf_i_Cat = 1 / (1 + exp((-(Vmt + 15.3)) / 5))
- tauCo_i_Cat = 0.00025 + 0.00305 * exp((-0.0045) * (Vmt + 7)^2) + 0.00105 * exp((-0.002) * (Vmt - 18)^2)
- C1inf_i_Cat = 1 / (1 + exp((Vmt + 26.7) / 5.4))
- tauC1_i_Cat = 0.105 * exp(-((Vmt + 45) / 12)^2) + 0.04 / (1 + exp((-Vmt + 25) / 25)) + 0.015 / (1 + exp((Vmt + 75) / 25))
- C2inf_i_Cat = C1inf_i_Cat
- tauC2_i_Cat = 0.041 * exp(-((Vmt + 47) / 12)^2) + 0.08 / (1 + exp((-(Vmt + 55)) / 5)) + 0.015 / (1 + exp((Vmt + 75) / 25))
- Ccastinf_i_Cat = 1 / (1 + Cass / 0.01)
- i_Cat = gCat * 4 * Vmt * F^2 / (R * T) * (Cass * exp(2 * Vmt * F / (R * T)) - 0.341 * Cat) / (exp(2 * Vmt * F / (R * T)) - 1) * Co_i_Cat * ((0.9 + Ccast_i_Cat / 10) * C1_i_Cat + (0.1 - Ccast_i_Cat / 10) * C2_i_Cat)
- i_Ktos = gKtos * rs * (0.886 * ss + 0.114 * sss) * (Vms - E_Ks)
- E_Ks = ln(Ke / Ki) * R * T / F
- rinfs = 1 / (1 + exp((Vms + 10.6) / (-11.42)))
- taurs = 1 / (45.16 * exp(0.03577 * (Vms + 50)) + 98.9 * exp((-0.1) * (Vms + 38)))
- sinfs = 1 / (1 + exp((Vms + 45.3) / 6.8841))
- tauss = 0.35 * exp(-(0.0666 * (Vms + 70))^2) + 0.035
- ssinfs = 1 / (1 + exp((Vms + 45.3) / 6.8841))
- tausss = 3.7 * exp(-(0.0333 * (Vms + 70))^2) + 0.035
- E_Kt = ln(Kt / Ki) * R * T / F
- i_Ktot = gKtot * rt * (0.886 * st + 0.114 * sst) * (Vmt - E_Kt)
- rinft = 1 / (1 + exp((Vmt + 10.6) / (-11.42)))
- taurt = 1 / (45.16 * exp(0.03577 * (Vmt + 50)) + 98.9 * exp((-0.1) * (Vmt + 38)))
- sinft = 1 / (1 + exp((Vmt + 45.3) / 6.8841))
- taust = 0.35 * exp(-(0.0666 * (Vmt + 70))^2) + 0.035
- ssinft = 1 / (1 + exp((Vmt + 45.3) / 6.8841))
- tausst = 3.7 * exp(-(0.0333 * (Vmt + 70))^2) + 0.035
- i_Ksts = gKsts * rsts * ssts * (Vms - E_Ks)
- rstinfs = 1 / (1 + exp((-(Vms + 11.5)) / 11.82))
- taursts = 10 / (45.16 * exp(0.03577 * (Vms + 50)) + 98.9 * exp((-0.1) * (Vms + 38)))
- sstinfs = 1 / (1 + exp((Vms + 87.5) / 10.3))
- i_Kstt = gKstt * rstt * sstt * (Vmt - E_Kt)
- rstinft = 1 / (1 + exp((-(Vmt + 11.5)) / 11.82))
- taurstt = 10 / (45.16 * exp(0.03577 * (Vmt + 50)) + 98.9 * exp((-0.1) * (Vmt + 38)))
- sstinft = 1 / (1 + exp((Vmt + 87.5) / 10.3))
- i_Kfs = gKfs * qs * (0.2 * (Vms - E_Nas) + 0.8 * (Vms - E_Ks))
- qinfs = 1 / (1 + exp((Vms + 138.6) / 10.48))
- tauqs = 1 / (0.11885 * exp((Vms + 80) / 28.37) + 0.5623 * exp((-(Vms + 80)) / 14.19))
- i_Kft = gKft * qt * (0.2 * (Vmt - E_Nat) + 0.8 * (Vmt - E_Kt))
- qinft = 1 / (1 + exp((Vmt + 138.6) / 10.48))
- tauqt = 1 / (0.11885 * exp((Vmt + 80) / 28.37) + 0.5623 * exp((-(Vmt + 80)) / 14.19))
- i_K1s = gK1s * (Vms - E_Ks - 1.73) / (1 + exp(1.613 * F / (R * T) * (Vms - E_Ks - 1.73)) * (1 + exp((Ke - 0.9988) / (-0.124))))
- i_K1t = gK1t * (Vmt - E_Kt - 1.73) / (1 + exp(1.613 * F / (R * T) * (Vmt - E_Kt - 1.73)) * (1 + exp((Kt - 0.9988) / (-0.124))))
- i_Nabs = gNabs * (Vms - E_Nas)
- i_Nabt = gNabt * (Vmt - E_Nat)
- i_Cabs = gCabs * (Vms - E_Cas)
- i_Cabt = gCabt * (Vmt - E_Cat)
- i_Kbs = gKbs * (Vms - E_Ks)
- i_Kbt = gKbt * (Vmt - E_Kt)
- i_NaCas = i_NaCa_maxs * (exp(0.0187 * Vms) * Nai^3 * Cae - exp((-0.0187) * Vms) * Nae^3 * Cai) / (1 + 0.0001 * (Nae^3 * Cai + Nai^3 * Cae))
- i_NaCat = i_NaCa_maxt * (exp(0.0187 * Vmt) * Nai^3 * Cat - exp((-0.0187) * Vmt) * Nat^3 * Cai) / (1 + 0.0001 * (Nat^3 * Cai + Nai^3 * Cat))
- i_NaKs = i_NaK_maxs / (1 + 0.1245 * exp((-0.1) * Vms * F / (R * T)) + 0.0365 * 1 / 7 * (exp(Nae / 67.3) - 1) * exp((-Vms) * F / (R * T))) * 1 / (1 + (10 / Nai)^1.5) * Ke / (Ke + 1.5)
- i_NaKt = i_NaK_maxt / (1 + 0.1245 * exp((-0.1) * Vmt * F / (R * T)) + 0.0365 * 1 / 7 * (exp(Nat / 67.3) - 1) * exp((-Vmt) * F / (R * T))) * 1 / (1 + (10 / Nai)^1.5) * Kt / (Kt + 1.5)
- i_pCas = i_pCa_maxs * Cai / (0.0004 + Cai)
- i_pCat = i_pCa_maxt * Cai / (0.0004 + Cai)
- JteNa = 1 * Vt / tauNa * (Nat - Nae)
- JteCa = 1 * Vt / tauCa * (Cat - Cae)
- JteK = 1 * Vt / tauK * (Kt - Ke)
- JCaSRup = 1 * Vmyo * (0.04 * 10 * (Cai / 0.000168)^1.2 - 0.9 * CaSRup / 3.29) / (1 + (Cai / 0.000168)^1.2 + CaSRup / 3.29)
- Jtr = 1 * VSRrel / tautr * (CaSRup - CaSRrel)
- JCaSRrel = 1800 * VSRrel * (F2 + F3) * (CaSRrel - Cass)
- kap = 1.215e+13
- kbp = 4.05e+09
- JCad = 1 * (Cass - Cai) * Vmyo / taud
- dBTRH = 20000 * Cai * (1 - BTRH) - 0.07 * BTRH
- dBTRL = 40000 * Cai * (1 - BTRL) - BTRL * 40

Parameters
R = 8310 milli joule per kilomole kelvin; T = 295 kelvin; F = 96500 coulomb per mole; Nae = 140 millimolar; Cae = 1.2 millimolar; Ke = 5.4 millimolar; Rot = 83.33 ohm cm; radiust = 1.5e-05 cm; ptcm = 3e+07 per cm2; Smtot = 0.0001 cm2; stim_offset = 0 second; stim_period = 1 second
stim_duration = 0.001 second; stim_amplitude = 0.0052 microA; gNa = 10 milliS per cm2; fNat = 0.56; gKf = 0.0145 milliS per cm2; fKft = 0.56; gKst = 0.07 milliS per cm2; fKstt = 0.76; gK1 = 0.24 milliS per cm2; fK1t = 0.56; gKb = 0.00138 milliS per cm2; fKbt = 0.56
gKto = 0.35 milliS per cm2; fKtot = 0.56; gNab = 0.0008015 milliS per cm2; fNabt = 0.56; gCab = 0.000648 milliS per cm2; fCabt = 0.56; gCa = 0.00021 cm per second; fCat = 0.87; i_NaCa_max = 0.00018 microA per cm2; fNaCat = 0.81; i_NaK_max = 1 microA per cm2; fNaKt = 0.59
i_pCa_max = 0.85 microA per cm2; fpCat = 0.56; m_i_Nas_m_gate (m) = 2.18326e-06; h_i_Nas_h_gate (h) = 0.582328; m_i_Nat_m_gate (m) = 2.18327e-06; h_i_Nat_h_gate (h) = 0.582327; Co_i_Cas (Co) = 2.54365e-06; C1_i_Cas (C1) = 0.999945; C2_i_Cas (C2) = 0.999945; tauCcast_i_Cas (tauCcast) = 0.009 second; Ccast_i_Cas (Ccast) = 0.995701; Co_i_Cat (Co) = 2.54365e-06
C1_i_Cat (C1) = 0.999945; C2_i_Cat (C2) = 0.999945; tauCcast_i_Cat (tauCcast) = 0.009 second; Ccast_i_Cat (Ccast) = 0.995701; rs = 0.00234851; ss = 0.983158; sss = 0.674834; rt = 0.00234851; st = 0.983159; sst = 0.674785; rsts = 0.00310792; ssts = 0.307734
taussts = 2.1 second; rstt = 0.00310792; sstt = 0.307734; tausstt = 2.1 second; qs = 0.00343574; qt = 0.00343572; tauNa = 0.15 second; tauCa = 0.5 second; tauK = 0.15 second; tautr = 0.03448 second; kam = 576 per second; kbm = 1930 per second
kcp = 18 per second; kcm = 0.8 per second; F1 = 0.676065; F2 = 0.000383333; F3 = 6.45169e-11; F4 = 0.323555; taud = 0.003125 second; CaSRup = 0.227551 millimolar; CaSRrel = 0.226382 millimolar; Nai = 6.94358 millimolar; Cai = 3.54865e-05 millimolar; Ki = 137.533 millimolar
Nat = 140.014 millimolar; Cat = 1.22714 millimolar; Kt = 5.36277 millimolar; Cass = 4.31121e-05 millimolar; BTRH = 0.928042 millimolar; BTRL = 0.0343178 millimolar; Vms = -79.7095 millivolt; Vmt = -79.7095 millivolt

This is Pasek2006_VentricularCardioMyocytes (BioModels MODEL0406553884).

Publication: PMID 16608703

This a model from the article:
The functional role of cardiac T-tubules explored in a model of rat ventricular myocytes.
Pásek M, Simurda J, Christé G. Philos Transact A Math Phys Eng Sci. 2006 May 15;364(1842):1187-206. 16608703 ,
Abstract:
The morphology of the cardiac transverse-axial tubular system (TATS) has been known for decades, but its function has received little attention. To explore the possible role of this system in the physiological modulation of electrical and contractile activity, we have developed a mathematical model of rat ventricular cardiomyocytes in which the TATS is described as a single compartment. The geometrical characteristics of the TATS, the biophysical characteristics of ion transporters and their distribution between surface and tubular membranes were based on available experimental data. Biophysically realistic values of mean access resistance to the tubular lumen and time constants for ion exchange with the bulk extracellular solution were included. The fraction of membrane in the TATS was set to 56%. The action potentials initiated in current-clamp mode are accompanied by transient K+ accumulation and transient Ca2+ depletion in the TATS lumen. The amplitude of these changes relative to external ion concentrations was studied at steady-state stimulation frequencies of 1-5 Hz. Ca2+ depletion increased from 7 to 13.1% with stimulation frequency, while K+ accumulation decreased from 4.1 to 2.7%. These ionic changes (particularly Ca2+ depletion) implicated significant decrease of intracellular Ca2+ load at frequencies natural for rat heart.
This model was taken from the CellML repository and automatically converted to SBML.
The original model was: Pásek M, Simurda J, Christé G. (2006) - version03
The original CellML model was created by:
Lloyd, Catherine, May
The University of Auckland
The Bioengineering Institute